3b-Hydroxy-5-cholenoic acid
Organism: Homo sapiens

Receptors in cell-cell communication lists:
NR1H3 (Oxysterols receptor LXR-alpha): listed by MetaLinksDB; metabolite binding; score 235